Equation: 23,24-dihydrocucurbitacin B + NADP(+) = cucurbitacin B + NADPH + H(+)
Left side:
- 23,24-dihydrocucurbitacin B: CHEBI:62217; formula C32H48O8, charge 0; SMILES CC(=O)OC(C)(C)CCC(=O)[C@](C)(O)[C@H]1[C@H](O)C[C@@]2(C)[C@@H]3CC=C4[C@@H](C[C@H](O)C(=O)C4(C)C)[C@]3(C)C(=O)C[C@]12C
- NADP(+) [NADP(3−)]: CHEBI:58349; formula C21H25N7O17P3, charge -3; SMILES NC(=O)c1ccc[n+]([C@@H]2O[C@H](COP(=O)([O-])OP(=O)([O-])OC[C@H]3O[C@@H](n4cnc5c(N)ncnc54)[C@H](OP(=O)([O-])[O-])[C@@H]3O)[C@@H](O)[C@H]2O)c1
Right side:
- cucurbitacin B: CHEBI:3941; formula C32H46O8, charge 0; SMILES CC(=O)OC(C)(C)/C=C/C(=O)[C@](C)(O)[C@H]1[C@H](O)C[C@@]2(C)[C@@H]3CC=C4[C@@H](C[C@H](O)C(=O)C4(C)C)[C@]3(C)C(=O)C[C@]12C
- NADPH [NADPH(4−)]: CHEBI:57783; formula C21H26N7O17P3, charge -4; SMILES NC(=O)C1=CN([C@@H]2O[C@H](COP(=O)([O-])OP(=O)([O-])OC[C@H]3O[C@@H](n4cnc5c(N)ncnc54)[C@H](OP(=O)([O-])[O-])[C@@H]3O)[C@@H](O)[C@H]2O)C=CC1
- H(+) [hydron]: CHEBI:15378; formula H, charge 1; SMILES [H+]
Reaction SMILES (left to right): [H][C@@]12C/C=C3/C(C)(C)C(=O)[C@@H](O)C[C@@]3([H])[C@]1(C)C(=O)C[C@@]1(C)[C@@]2(C)C[C@@H](O)[C@]1([H])[C@@](C)(O)C(=O)CCC(C)(C)OC(C)=O.NC(=O)C1=CC=C[N+]([C@@H]2O[C@H](COP(=O)([O-])OP(=O)([O-])OC[C@H]3O[C@@H](N4C=NC5=C4N=CN=C5N)[C@H](OP(=O)([O-])[O-])[C@@H]3O)[C@@H](O)[C@H]2O)=C1>>[H][C@@]12C/C=C3/C(C)(C)C(=O)[C@@H](O)C[C@@]3([H])[C@]1(C)C(=O)C[C@@]1(C)[C@@]2(C)C[C@@H](O)[C@]1([H])[C@@](C)(O)C(=O)/C=C/C(C)(C)OC(C)=O.NC(=O)C1=CN([C@@H]2O[C@H](COP(=O)([O-])OP(=O)([O-])OC[C@H]3O[C@@H](N4C=NC5=C4N=CN=C5N)[C@H](OP(=O)([O-])[O-])[C@@H]3O)[C@@H](O)[C@H]2O)C=CC1.[H+]
Status: approved, chemically balanced.

Literature: PMID:5640163, PMID:4384331

Enzyme classification: EC 1.3.1.5, cucurbitacin Delta(23)-reductase
Cross-references: MetaCyc CUCURBITACIN-DELTA-23-REDUCTASE-RXN; KEGG R03764
Rhea entry RHEA:20649.
